BTG2: innate immunity interactions
Curated in InnateDB. Organism: Homo sapiens.

LYL1 interacts with BTG2 (physical association; BTG2 dna). chromatin immunoprecipitation assay, lymphocyte, chronic myeloid leukemia cell line, PMID 18160048